SynGO synapse annotation of Nufip1
Organism: Mus musculus
Type: Gene Ontology causal activity model
Rationale: Immuo-EM shows NUFIP1 association both with ribosomes located at the endoplasmic reticulum membrane and polyribosomes near synapses. Furthermore NUFIP1 is present in active synaptoneurosomes: brain nuclear and synaptoneurosomal extracts were analyzed for the presence of CREB, NUFIP1 and αCaMKII. NUFIP1 was detected in both the nuclear and synaptoneurosomal fractions, whereas the nuclear protein CREB is only present in the nuclear extracts. 29/8/2017 Pim - I cannot discern pre- and post-synaptic sites in the EM images in Fig.9 and therefore agree to the non-discriminating term 'synapse (GO:0045202)'.. Experimental description: EM was performed on mouse hippocampal slices Synaptosome preparation was performed on rat pups (P12-14)
Gene products: Nufip1

Annotated activities:
1. activity of Nufip1 [PMID 12941608]
   occurs in: synapse (part of hippocampal formation) [PMID 12941608]